CD180: innate immunity interactions
Curated in InnateDB. Organism: Homo sapiens.

- CD180 physically interacts with LY86 (physical interaction). x-ray crystallography, PMID 21959264; coimmunoprecipitation, PMID 9763566; molecular sieving, PMID 21857663